A KEGG ortholog group

Functional classification
- KEGG Orthology (KO) > Not Included in Pathway or Brite > Unclassified: genetic information processing > Protein processing

This ortholog is hydrogenase expression/formation protein HypD.
KEGG ortholog K04654
Symbol: hypD

Genes in model organisms
- Escherichia coli K-12 MG1655: hypD
- Synechocystis sp. PCC 6803: hypD

Cross-references
- COG: COG0409

References
- Hansel A et al. Cloning and characterisation of a hyp gene cluster in the filamentous cyanobacterium Nostoc sp. strain PCC 73102. FEMS Microbiol Lett 201:59-64 (2001) PMID:11445168 [N.punctiforme]
